A KEGG ortholog group

Name of this ortholog: transmembrane protein 72
KEGG ortholog K28875
Symbol: TMEM72

Genes in model organisms
Homo sapiens (human): TMEM72
Drosophila melanogaster (fruit fly): CG14086
Rattus norvegicus (rat): Tmem72
